(Gal)4 (GalNAc)1 (GlcNAc)2 (LFuc)1
KEGG glycan G05190

Properties:
Mass: 1422.3
Composition: (Gal)4 (GalNAc)1 (GlcNAc)2 (LFuc)1

Cross-references:
CCSD
GlyTouCan: G57296XM
JCGGDB: JCGG-STR011488
